Organism: Homo sapiens

Complexes listed under this subunit:
1. [this subunit] x2 [PDB; PDB:3kn5, PDB:7up4, PDB:7up5, PDB:3kn6, PDB:7up8, PDB:7up7]

Subunit: RPS6KA5